EC 1.14.15.1: camphor 5-monooxygenase

Reaction catalysed:
- 2 reduced [2Fe-2S]-[putidaredoxin] + (1R,4R)-camphor + O2 + 2 H(+) = (1R,4R,5R)-5-hydroxycamphor + 2 oxidized [2Fe-2S]-[putidaredoxin] + H2O
Other names: camphor 5-exo-methylene hydroxylase; cytochrome p450-cam
Comments:
- Also acts on (-)-camphor and 1,2-campholide, forming 5-exo-hydroxy-1,2-campholide.
Class: Oxidoreductases (EC 1.-.-.-) > Acting on paired donors, with incorporation or reduction of molecular oxygen. The oxygen incorporated need not be derived from O2 (EC 1.14.-.-) > With reduced iron-sulfur protein as one donor, and incorporation of one atom of oxygen (EC 1.14.15.-)
Rhea reactions: 2 reduced [2Fe-2S]-[putidaredoxin] + (1R,4R)-camphor + O2 + 2 H(+) = (1R,4R,5R)-5-hydroxycamphor + 2 oxidized [2Fe-2S]-[putidaredoxin] + H2O (RHEA:13525)
Cofactors recorded on its proteins: heme (1)
Pathways recorded on its proteins:
- Terpene metabolism; (R)-camphor degradation (1)

Swiss-Prot proteins (1 in 1 organisms):
- Pseudomonas putida (Arthrobacter siderocapsulatus): camC (P00183)
